Pathway figure: Serum C1 competes with Wnt for Fz receptor binding, resulting in Wnt canonical pathway activation
Paper: Emerging and Novel Functions of Complement Protein C1q. Lubna Kouser, et al. Front Immunol. 2015;6:317. PMC4484229, Figure 5
Text mining of the figure suggests these Homo sapiens genes: LRP6, LRP5, APC, CTNNB1

Caption: Serum C1 competes with Wnt for Fz receptor binding, resulting in Wnt canonical pathway activation. Wnt binds to Fz receptor and LRP5/6 which causes β-catenin destruction complex (APC, PP2A, GSK3, and CK1α) by recruiting the Axin component of destruction complex to the cytoplasmic tail of the Wnt co-receptor LRP. This results in stabilization and accumulation of β-catenin in the cytoplasm, which eventually gets translocated into the nucleus to act as a transcriptional co-activator of the TCF/LEF family and the Wnt canonical pathway is activated, which has been shown to induce aging. C1q concentration in the serum increases with age. C1q competes with 200-fold higher binding affinity with Wnt for Fz receptor and stimulates C1s-dependent cleavage of the ectodomain of LRP6. The C1q binding to Fz receptor also blocks the β-catenin destruction complex (APC, PP2A, GSK3, and CK1α) and results in stabilization of β-catenin in the cytoplasm, which is then translocated into the nucleus. Subsequently, canonical Wnt signaling is activated.
